Curated chemical-gene interactions, Comparative Toxicogenomics Database (part 61 of 110)
Organism: Homo sapiens

- [NOG protein co-treated with Vorinostat co-treated with the compound co-treated with 4-(5-benzo(1,3)dioxol-5-yl-4-pyridin-2-yl-1H-imidazol-2-yl)benzamide] results in decreased expression of NAV1 mRNA (PMID 27188386)
- [NOG protein co-treated with Phenylmercuric Acetate co-treated with the compound co-treated with 4-(5-benzo(1,3)dioxol-5-yl-4-pyridin-2-yl-1H-imidazol-2-yl)benzamide] results in increased expression of NAV2 mRNA (PMID 27188386)
- [NOG protein co-treated with Valproic Acid co-treated with the compound co-treated with 4-(5-benzo(1,3)dioxol-5-yl-4-pyridin-2-yl-1H-imidazol-2-yl)benzamide] results in increased expression of NAV2 mRNA (PMID 27188386)
- [NOG protein co-treated with Panobinostat co-treated with the compound co-treated with 4-(5-benzo(1,3)dioxol-5-yl-4-pyridin-2-yl-1H-imidazol-2-yl)benzamide] results in increased expression of NAV3 mRNA (PMID 27188386)
- [NOG protein co-treated with trichostatin A co-treated with the compound co-treated with 4-(5-benzo(1,3)dioxol-5-yl-4-pyridin-2-yl-1H-imidazol-2-yl)benzamide] results in increased expression of NAV3 mRNA (PMID 27188386)
- [NOG protein co-treated with Valproic Acid co-treated with the compound co-treated with 4-(5-benzo(1,3)dioxol-5-yl-4-pyridin-2-yl-1H-imidazol-2-yl)benzamide] results in increased expression of NAV3 mRNA (PMID 27188386)
- [NOG protein co-treated with Vorinostat co-treated with the compound co-treated with 4-(5-benzo(1,3)dioxol-5-yl-4-pyridin-2-yl-1H-imidazol-2-yl)benzamide] results in increased expression of NAV3 mRNA (PMID 27188386)
- [NOG protein co-treated with Phenylmercuric Acetate co-treated with the compound co-treated with 4-(5-benzo(1,3)dioxol-5-yl-4-pyridin-2-yl-1H-imidazol-2-yl)benzamide] results in decreased expression of NBDY mRNA (PMID 27188386)
- [NOG protein co-treated with Valproic Acid co-treated with the compound co-treated with 4-(5-benzo(1,3)dioxol-5-yl-4-pyridin-2-yl-1H-imidazol-2-yl)benzamide] results in decreased expression of NBL1 mRNA (PMID 27188386)
- [NOG protein co-treated with methylmercuric chloride co-treated with the compound co-treated with 4-(5-benzo(1,3)dioxol-5-yl-4-pyridin-2-yl-1H-imidazol-2-yl)benzamide] results in increased expression of NBN mRNA (PMID 27188386)
- [NOG protein co-treated with Phenylmercuric Acetate co-treated with the compound co-treated with 4-(5-benzo(1,3)dioxol-5-yl-4-pyridin-2-yl-1H-imidazol-2-yl)benzamide] results in decreased expression of NBPF1 mRNA (PMID 27188386)
- [NOG protein co-treated with trichostatin A co-treated with the compound co-treated with 4-(5-benzo(1,3)dioxol-5-yl-4-pyridin-2-yl-1H-imidazol-2-yl)benzamide] results in decreased expression of NBPF1 mRNA (PMID 27188386)
- [NOG protein co-treated with Valproic Acid co-treated with the compound co-treated with 4-(5-benzo(1,3)dioxol-5-yl-4-pyridin-2-yl-1H-imidazol-2-yl)benzamide] results in decreased expression of NBPF1 mRNA (PMID 27188386)
- [NOG protein co-treated with entinostat co-treated with the compound co-treated with 4-(5-benzo(1,3)dioxol-5-yl-4-pyridin-2-yl-1H-imidazol-2-yl)benzamide] results in decreased expression of NBPF10 mRNA (PMID 27188386)
- [NOG protein co-treated with Phenylmercuric Acetate co-treated with the compound co-treated with 4-(5-benzo(1,3)dioxol-5-yl-4-pyridin-2-yl-1H-imidazol-2-yl)benzamide] results in increased expression of NBPF10 mRNA (PMID 27188386)
- [NOG protein co-treated with trichostatin A co-treated with the compound co-treated with 4-(5-benzo(1,3)dioxol-5-yl-4-pyridin-2-yl-1H-imidazol-2-yl)benzamide] results in increased expression of NBPF10 mRNA (PMID 27188386)
- [NOG protein co-treated with Valproic Acid co-treated with the compound co-treated with 4-(5-benzo(1,3)dioxol-5-yl-4-pyridin-2-yl-1H-imidazol-2-yl)benzamide] results in decreased expression of NBR2 mRNA (PMID 27188386)
- [NOG protein co-treated with belinostat co-treated with the compound co-treated with 4-(5-benzo(1,3)dioxol-5-yl-4-pyridin-2-yl-1H-imidazol-2-yl)benzamide] results in decreased expression of NCALD mRNA (PMID 27188386)
- [NOG protein co-treated with entinostat co-treated with the compound co-treated with 4-(5-benzo(1,3)dioxol-5-yl-4-pyridin-2-yl-1H-imidazol-2-yl)benzamide] results in decreased expression of NCALD mRNA (PMID 27188386)
- [NOG protein co-treated with mercuric bromide co-treated with the compound co-treated with 4-(5-benzo(1,3)dioxol-5-yl-4-pyridin-2-yl-1H-imidazol-2-yl)benzamide] results in decreased expression of NCALD mRNA (PMID 27188386)
- [NOG protein co-treated with methylmercuric chloride co-treated with the compound co-treated with 4-(5-benzo(1,3)dioxol-5-yl-4-pyridin-2-yl-1H-imidazol-2-yl)benzamide] results in decreased expression of NCALD mRNA (PMID 27188386)
- [NOG protein co-treated with Panobinostat co-treated with the compound co-treated with 4-(5-benzo(1,3)dioxol-5-yl-4-pyridin-2-yl-1H-imidazol-2-yl)benzamide] results in decreased expression of NCALD mRNA (PMID 27188386)
- [NOG protein co-treated with p-Chloromercuribenzoic Acid co-treated with the compound co-treated with 4-(5-benzo(1,3)dioxol-5-yl-4-pyridin-2-yl-1H-imidazol-2-yl)benzamide] results in decreased expression of NCALD mRNA (PMID 27188386)
- [NOG protein co-treated with Phenylmercuric Acetate co-treated with the compound co-treated with 4-(5-benzo(1,3)dioxol-5-yl-4-pyridin-2-yl-1H-imidazol-2-yl)benzamide] results in decreased expression of NCALD mRNA (PMID 27188386)
- [NOG protein co-treated with trichostatin A co-treated with the compound co-treated with 4-(5-benzo(1,3)dioxol-5-yl-4-pyridin-2-yl-1H-imidazol-2-yl)benzamide] results in decreased expression of NCALD mRNA (PMID 27188386)
- [NOG protein co-treated with Valproic Acid co-treated with the compound co-treated with 4-(5-benzo(1,3)dioxol-5-yl-4-pyridin-2-yl-1H-imidazol-2-yl)benzamide] results in decreased expression of NCALD mRNA (PMID 27188386)
- [NOG protein co-treated with mercuric bromide co-treated with the compound co-treated with 4-(5-benzo(1,3)dioxol-5-yl-4-pyridin-2-yl-1H-imidazol-2-yl)benzamide] results in decreased expression of NCAM1 mRNA (PMID 27188386)
- [NOG protein co-treated with p-Chloromercuribenzoic Acid co-treated with the compound co-treated with 4-(5-benzo(1,3)dioxol-5-yl-4-pyridin-2-yl-1H-imidazol-2-yl)benzamide] results in decreased expression of NCAM1 mRNA (PMID 27188386)
- [NOG protein co-treated with trichostatin A co-treated with the compound co-treated with 4-(5-benzo(1,3)dioxol-5-yl-4-pyridin-2-yl-1H-imidazol-2-yl)benzamide] results in increased expression of NCAM1 mRNA (PMID 27188386)
- [NOG protein co-treated with Valproic Acid co-treated with the compound co-treated with 4-(5-benzo(1,3)dioxol-5-yl-4-pyridin-2-yl-1H-imidazol-2-yl)benzamide] results in increased expression of NCAM1 mRNA (PMID 27188386)
- [NOG protein co-treated with Valproic Acid co-treated with the compound co-treated with 4-(5-benzo(1,3)dioxol-5-yl-4-pyridin-2-yl-1H-imidazol-2-yl)benzamide] results in increased expression of NCAM2 mRNA (PMID 27188386)
- [NOG protein co-treated with mercuric bromide co-treated with the compound co-treated with 4-(5-benzo(1,3)dioxol-5-yl-4-pyridin-2-yl-1H-imidazol-2-yl)benzamide] results in decreased expression of NCAN mRNA (PMID 27188386)
- [NOG protein co-treated with p-Chloromercuribenzoic Acid co-treated with the compound co-treated with 4-(5-benzo(1,3)dioxol-5-yl-4-pyridin-2-yl-1H-imidazol-2-yl)benzamide] results in decreased expression of NCAN mRNA (PMID 27188386)
- [NOG protein co-treated with Phenylmercuric Acetate co-treated with the compound co-treated with 4-(5-benzo(1,3)dioxol-5-yl-4-pyridin-2-yl-1H-imidazol-2-yl)benzamide] results in decreased expression of NCAN mRNA (PMID 27188386)
- [NOG protein co-treated with trichostatin A co-treated with the compound co-treated with 4-(5-benzo(1,3)dioxol-5-yl-4-pyridin-2-yl-1H-imidazol-2-yl)benzamide] results in decreased expression of NCAN mRNA (PMID 27188386)
- [NOG protein co-treated with Valproic Acid co-treated with the compound co-treated with 4-(5-benzo(1,3)dioxol-5-yl-4-pyridin-2-yl-1H-imidazol-2-yl)benzamide] results in decreased expression of NCAN mRNA (PMID 27188386)
- [NOG protein co-treated with Phenylmercuric Acetate co-treated with the compound co-treated with 4-(5-benzo(1,3)dioxol-5-yl-4-pyridin-2-yl-1H-imidazol-2-yl)benzamide] results in decreased expression of NCAPD2 mRNA (PMID 27188386)
- [NOG protein co-treated with trichostatin A co-treated with the compound co-treated with 4-(5-benzo(1,3)dioxol-5-yl-4-pyridin-2-yl-1H-imidazol-2-yl)benzamide] results in decreased expression of NCAPD2 mRNA (PMID 27188386)
- [NOG protein co-treated with Phenylmercuric Acetate co-treated with the compound co-treated with 4-(5-benzo(1,3)dioxol-5-yl-4-pyridin-2-yl-1H-imidazol-2-yl)benzamide] results in decreased expression of NCAPH mRNA (PMID 27188386)
- [NOG protein co-treated with trichostatin A co-treated with the compound co-treated with 4-(5-benzo(1,3)dioxol-5-yl-4-pyridin-2-yl-1H-imidazol-2-yl)benzamide] results in increased expression of NCBP2 mRNA (PMID 27188386)
- [NOG protein co-treated with entinostat co-treated with the compound co-treated with 4-(5-benzo(1,3)dioxol-5-yl-4-pyridin-2-yl-1H-imidazol-2-yl)benzamide] results in increased expression of NCLN mRNA (PMID 27188386)
- [NOG protein co-treated with Phenylmercuric Acetate co-treated with the compound co-treated with 4-(5-benzo(1,3)dioxol-5-yl-4-pyridin-2-yl-1H-imidazol-2-yl)benzamide] results in increased expression of NCLN mRNA (PMID 27188386)
- [NOG protein co-treated with Phenylmercuric Acetate co-treated with the compound co-treated with 4-(5-benzo(1,3)dioxol-5-yl-4-pyridin-2-yl-1H-imidazol-2-yl)benzamide] results in decreased expression of NCOA3 mRNA (PMID 27188386)
- [NOG protein co-treated with trichostatin A co-treated with the compound co-treated with 4-(5-benzo(1,3)dioxol-5-yl-4-pyridin-2-yl-1H-imidazol-2-yl)benzamide] results in decreased expression of NCOA3 mRNA (PMID 27188386)
- [NOG protein co-treated with Valproic Acid co-treated with the compound co-treated with 4-(5-benzo(1,3)dioxol-5-yl-4-pyridin-2-yl-1H-imidazol-2-yl)benzamide] results in decreased expression of NCOA3 mRNA (PMID 27188386)
- [NOG protein co-treated with entinostat co-treated with the compound co-treated with 4-(5-benzo(1,3)dioxol-5-yl-4-pyridin-2-yl-1H-imidazol-2-yl)benzamide] results in decreased expression of NCOA7 mRNA (PMID 27188386)
- [NOG protein co-treated with mercuric bromide co-treated with the compound co-treated with 4-(5-benzo(1,3)dioxol-5-yl-4-pyridin-2-yl-1H-imidazol-2-yl)benzamide] results in decreased expression of NCOA7 mRNA (PMID 27188386)
- [NOG protein co-treated with Panobinostat co-treated with the compound co-treated with 4-(5-benzo(1,3)dioxol-5-yl-4-pyridin-2-yl-1H-imidazol-2-yl)benzamide] results in decreased expression of NCOA7 mRNA (PMID 27188386)
- [NOG protein co-treated with p-Chloromercuribenzoic Acid co-treated with the compound co-treated with 4-(5-benzo(1,3)dioxol-5-yl-4-pyridin-2-yl-1H-imidazol-2-yl)benzamide] results in decreased expression of NCOA7 mRNA (PMID 27188386)
- [NOG protein co-treated with Phenylmercuric Acetate co-treated with the compound co-treated with 4-(5-benzo(1,3)dioxol-5-yl-4-pyridin-2-yl-1H-imidazol-2-yl)benzamide] results in decreased expression of NCOA7 mRNA (PMID 27188386)
- [NOG protein co-treated with trichostatin A co-treated with the compound co-treated with 4-(5-benzo(1,3)dioxol-5-yl-4-pyridin-2-yl-1H-imidazol-2-yl)benzamide] results in increased expression of NCOA7 mRNA (PMID 27188386)
- [NOG protein co-treated with Valproic Acid co-treated with the compound co-treated with 4-(5-benzo(1,3)dioxol-5-yl-4-pyridin-2-yl-1H-imidazol-2-yl)benzamide] results in increased expression of NCOA7 mRNA (PMID 27188386)
- [NOG protein co-treated with methylmercuric chloride co-treated with the compound co-treated with 4-(5-benzo(1,3)dioxol-5-yl-4-pyridin-2-yl-1H-imidazol-2-yl)benzamide] results in increased expression of NCOR2 mRNA (PMID 27188386)
- [NOG protein co-treated with Valproic Acid co-treated with the compound co-treated with 4-(5-benzo(1,3)dioxol-5-yl-4-pyridin-2-yl-1H-imidazol-2-yl)benzamide] results in increased expression of NDC1 mRNA (PMID 27188386)
- [NOG protein co-treated with trichostatin A co-treated with the compound co-treated with 4-(5-benzo(1,3)dioxol-5-yl-4-pyridin-2-yl-1H-imidazol-2-yl)benzamide] results in decreased expression of NDC80 mRNA (PMID 27188386)
- [NOG protein co-treated with Phenylmercuric Acetate co-treated with the compound co-treated with 4-(5-benzo(1,3)dioxol-5-yl-4-pyridin-2-yl-1H-imidazol-2-yl)benzamide] results in decreased expression of NDE1 mRNA (PMID 27188386)
- [NOG protein co-treated with Phenylmercuric Acetate co-treated with the compound co-treated with 4-(5-benzo(1,3)dioxol-5-yl-4-pyridin-2-yl-1H-imidazol-2-yl)benzamide] results in increased expression of NDFIP1 mRNA (PMID 27188386)
- [NOG protein co-treated with mercuric bromide co-treated with the compound co-treated with 4-(5-benzo(1,3)dioxol-5-yl-4-pyridin-2-yl-1H-imidazol-2-yl)benzamide] results in increased expression of NDFIP2 mRNA (PMID 27188386)
- [NOG protein co-treated with Phenylmercuric Acetate co-treated with the compound co-treated with 4-(5-benzo(1,3)dioxol-5-yl-4-pyridin-2-yl-1H-imidazol-2-yl)benzamide] results in increased expression of NDFIP2 mRNA (PMID 27188386)
- [NOG protein co-treated with Valproic Acid co-treated with the compound co-treated with 4-(5-benzo(1,3)dioxol-5-yl-4-pyridin-2-yl-1H-imidazol-2-yl)benzamide] results in increased expression of NDNF mRNA (PMID 27188386)
- [NOG protein co-treated with Vorinostat co-treated with the compound co-treated with 4-(5-benzo(1,3)dioxol-5-yl-4-pyridin-2-yl-1H-imidazol-2-yl)benzamide] results in decreased expression of NDNF mRNA (PMID 27188386)
- [NOG protein co-treated with belinostat co-treated with the compound co-treated with 4-(5-benzo(1,3)dioxol-5-yl-4-pyridin-2-yl-1H-imidazol-2-yl)benzamide] results in decreased expression of NDP mRNA (PMID 27188386)
- [NOG protein co-treated with entinostat co-treated with the compound co-treated with 4-(5-benzo(1,3)dioxol-5-yl-4-pyridin-2-yl-1H-imidazol-2-yl)benzamide] results in decreased expression of NDP mRNA (PMID 27188386)
- [NOG protein co-treated with mercuric bromide co-treated with the compound co-treated with 4-(5-benzo(1,3)dioxol-5-yl-4-pyridin-2-yl-1H-imidazol-2-yl)benzamide] results in decreased expression of NDP mRNA (PMID 27188386)
- [NOG protein co-treated with Panobinostat co-treated with the compound co-treated with 4-(5-benzo(1,3)dioxol-5-yl-4-pyridin-2-yl-1H-imidazol-2-yl)benzamide] results in decreased expression of NDP mRNA (PMID 27188386)
- [NOG protein co-treated with p-Chloromercuribenzoic Acid co-treated with the compound co-treated with 4-(5-benzo(1,3)dioxol-5-yl-4-pyridin-2-yl-1H-imidazol-2-yl)benzamide] results in decreased expression of NDP mRNA (PMID 27188386)
- [NOG protein co-treated with Phenylmercuric Acetate co-treated with the compound co-treated with 4-(5-benzo(1,3)dioxol-5-yl-4-pyridin-2-yl-1H-imidazol-2-yl)benzamide] results in decreased expression of NDP mRNA (PMID 27188386)
- [NOG protein co-treated with Phenylmercuric Acetate co-treated with the compound co-treated with 4-(5-benzo(1,3)dioxol-5-yl-4-pyridin-2-yl-1H-imidazol-2-yl)benzamide] results in increased expression of NDRG1 mRNA (PMID 27188386)
- [NOG protein co-treated with Mercuric Chloride co-treated with the compound co-treated with 4-(5-benzo(1,3)dioxol-5-yl-4-pyridin-2-yl-1H-imidazol-2-yl)benzamide] results in increased expression of NDRG3 mRNA (PMID 27188386)
- [NOG protein co-treated with Valproic Acid co-treated with the compound co-treated with 4-(5-benzo(1,3)dioxol-5-yl-4-pyridin-2-yl-1H-imidazol-2-yl)benzamide] results in increased expression of NDRG4 mRNA (PMID 27188386)
- [NOG protein co-treated with mercuric bromide co-treated with the compound co-treated with 4-(5-benzo(1,3)dioxol-5-yl-4-pyridin-2-yl-1H-imidazol-2-yl)benzamide] results in increased expression of NDST4 mRNA (PMID 27188386)
- [NOG protein co-treated with Phenylmercuric Acetate co-treated with the compound co-treated with 4-(5-benzo(1,3)dioxol-5-yl-4-pyridin-2-yl-1H-imidazol-2-yl)benzamide] results in increased expression of NDST4 mRNA (PMID 27188386)
- [NOG protein co-treated with Valproic Acid co-treated with the compound co-treated with 4-(5-benzo(1,3)dioxol-5-yl-4-pyridin-2-yl-1H-imidazol-2-yl)benzamide] results in decreased expression of NDUFA2 mRNA (PMID 27188386)
- [NOG protein co-treated with entinostat co-treated with the compound co-treated with 4-(5-benzo(1,3)dioxol-5-yl-4-pyridin-2-yl-1H-imidazol-2-yl)benzamide] results in increased expression of NDUFAF7 mRNA (PMID 27188386)
- [NOG protein co-treated with Phenylmercuric Acetate co-treated with the compound co-treated with 4-(5-benzo(1,3)dioxol-5-yl-4-pyridin-2-yl-1H-imidazol-2-yl)benzamide] results in increased expression of NDUFAF8 mRNA (PMID 27188386)
- [NOG protein co-treated with entinostat co-treated with the compound co-treated with 4-(5-benzo(1,3)dioxol-5-yl-4-pyridin-2-yl-1H-imidazol-2-yl)benzamide] results in decreased expression of NDUFB1 mRNA (PMID 27188386)
- [NOG protein co-treated with mercuric bromide co-treated with the compound co-treated with 4-(5-benzo(1,3)dioxol-5-yl-4-pyridin-2-yl-1H-imidazol-2-yl)benzamide] results in decreased expression of NDUFB1 mRNA (PMID 27188386)
- [NOG protein co-treated with Panobinostat co-treated with the compound co-treated with 4-(5-benzo(1,3)dioxol-5-yl-4-pyridin-2-yl-1H-imidazol-2-yl)benzamide] results in decreased expression of NDUFB1 mRNA (PMID 27188386)
- [NOG protein co-treated with p-Chloromercuribenzoic Acid co-treated with the compound co-treated with 4-(5-benzo(1,3)dioxol-5-yl-4-pyridin-2-yl-1H-imidazol-2-yl)benzamide] results in decreased expression of NDUFB1 mRNA (PMID 27188386)
- [NOG protein co-treated with Phenylmercuric Acetate co-treated with the compound co-treated with 4-(5-benzo(1,3)dioxol-5-yl-4-pyridin-2-yl-1H-imidazol-2-yl)benzamide] results in decreased expression of NDUFB1 mRNA (PMID 27188386)
- [NOG protein co-treated with belinostat co-treated with the compound co-treated with 4-(5-benzo(1,3)dioxol-5-yl-4-pyridin-2-yl-1H-imidazol-2-yl)benzamide] results in increased expression of NEAT1 mRNA (PMID 27188386)
- [NOG protein co-treated with entinostat co-treated with the compound co-treated with 4-(5-benzo(1,3)dioxol-5-yl-4-pyridin-2-yl-1H-imidazol-2-yl)benzamide] results in increased expression of NEAT1 mRNA (PMID 27188386)
- [NOG protein co-treated with mercuric bromide co-treated with the compound co-treated with 4-(5-benzo(1,3)dioxol-5-yl-4-pyridin-2-yl-1H-imidazol-2-yl)benzamide] results in increased expression of NEAT1 mRNA (PMID 27188386)
- [NOG protein co-treated with methylmercuric chloride co-treated with the compound co-treated with 4-(5-benzo(1,3)dioxol-5-yl-4-pyridin-2-yl-1H-imidazol-2-yl)benzamide] results in increased expression of NEAT1 mRNA (PMID 27188386)
- [NOG protein co-treated with Panobinostat co-treated with the compound co-treated with 4-(5-benzo(1,3)dioxol-5-yl-4-pyridin-2-yl-1H-imidazol-2-yl)benzamide] results in increased expression of NEAT1 mRNA (PMID 27188386)
- [NOG protein co-treated with p-Chloromercuribenzoic Acid co-treated with the compound co-treated with 4-(5-benzo(1,3)dioxol-5-yl-4-pyridin-2-yl-1H-imidazol-2-yl)benzamide] results in increased expression of NEAT1 mRNA (PMID 27188386)
- [NOG protein co-treated with Phenylmercuric Acetate co-treated with the compound co-treated with 4-(5-benzo(1,3)dioxol-5-yl-4-pyridin-2-yl-1H-imidazol-2-yl)benzamide] results in increased expression of NEAT1 mRNA (PMID 27188386)
- [NOG protein co-treated with trichostatin A co-treated with the compound co-treated with 4-(5-benzo(1,3)dioxol-5-yl-4-pyridin-2-yl-1H-imidazol-2-yl)benzamide] results in increased expression of NEAT1 mRNA (PMID 27188386)
- [NOG protein co-treated with Valproic Acid co-treated with the compound co-treated with 4-(5-benzo(1,3)dioxol-5-yl-4-pyridin-2-yl-1H-imidazol-2-yl)benzamide] results in increased expression of NEAT1 mRNA (PMID 27188386)
- [NOG protein co-treated with Valproic Acid co-treated with the compound co-treated with 4-(5-benzo(1,3)dioxol-5-yl-4-pyridin-2-yl-1H-imidazol-2-yl)benzamide] results in increased expression of NEB mRNA (PMID 27188386)
- [NOG protein co-treated with p-Chloromercuribenzoic Acid co-treated with the compound co-treated with 4-(5-benzo(1,3)dioxol-5-yl-4-pyridin-2-yl-1H-imidazol-2-yl)benzamide] results in increased expression of NEBL mRNA (PMID 27188386)
- [NOG protein co-treated with Vorinostat co-treated with the compound co-treated with 4-(5-benzo(1,3)dioxol-5-yl-4-pyridin-2-yl-1H-imidazol-2-yl)benzamide] results in increased expression of NEBL mRNA (PMID 27188386)
- [NOG protein co-treated with entinostat co-treated with the compound co-treated with 4-(5-benzo(1,3)dioxol-5-yl-4-pyridin-2-yl-1H-imidazol-2-yl)benzamide] results in increased expression of NECAB1 mRNA (PMID 27188386)
- [NOG protein co-treated with Valproic Acid co-treated with the compound co-treated with 4-(5-benzo(1,3)dioxol-5-yl-4-pyridin-2-yl-1H-imidazol-2-yl)benzamide] results in decreased expression of NECTIN2 mRNA (PMID 27188386)
- [NOG protein co-treated with Valproic Acid co-treated with the compound co-treated with 4-(5-benzo(1,3)dioxol-5-yl-4-pyridin-2-yl-1H-imidazol-2-yl)benzamide] results in increased expression of NECTIN3 mRNA (PMID 27188386)
- [NOG protein co-treated with mercuric bromide co-treated with the compound co-treated with 4-(5-benzo(1,3)dioxol-5-yl-4-pyridin-2-yl-1H-imidazol-2-yl)benzamide] results in increased expression of NECTIN4 mRNA (PMID 27188386)
- [NOG protein co-treated with p-Chloromercuribenzoic Acid co-treated with the compound co-treated with 4-(5-benzo(1,3)dioxol-5-yl-4-pyridin-2-yl-1H-imidazol-2-yl)benzamide] results in increased expression of NECTIN4 mRNA (PMID 27188386)
- [NOG protein co-treated with Phenylmercuric Acetate co-treated with the compound co-treated with 4-(5-benzo(1,3)dioxol-5-yl-4-pyridin-2-yl-1H-imidazol-2-yl)benzamide] results in increased expression of NECTIN4 mRNA (PMID 27188386)
- [NOG protein co-treated with Phenylmercuric Acetate co-treated with the compound co-treated with 4-(5-benzo(1,3)dioxol-5-yl-4-pyridin-2-yl-1H-imidazol-2-yl)benzamide] results in increased expression of NEDD4 mRNA (PMID 27188386)
- [NOG protein co-treated with Phenylmercuric Acetate co-treated with the compound co-treated with 4-(5-benzo(1,3)dioxol-5-yl-4-pyridin-2-yl-1H-imidazol-2-yl)benzamide] results in increased expression of NEDD4L mRNA (PMID 27188386)
- [NOG protein co-treated with trichostatin A co-treated with the compound co-treated with 4-(5-benzo(1,3)dioxol-5-yl-4-pyridin-2-yl-1H-imidazol-2-yl)benzamide] results in increased expression of NEDD4L mRNA (PMID 27188386)
- [NOG protein co-treated with Valproic Acid co-treated with the compound co-treated with 4-(5-benzo(1,3)dioxol-5-yl-4-pyridin-2-yl-1H-imidazol-2-yl)benzamide] results in increased expression of NEDD4L mRNA (PMID 27188386)
- [NOG protein co-treated with entinostat co-treated with the compound co-treated with 4-(5-benzo(1,3)dioxol-5-yl-4-pyridin-2-yl-1H-imidazol-2-yl)benzamide] results in decreased expression of NEDD9 mRNA (PMID 27188386)
- [NOG protein co-treated with methylmercuric chloride co-treated with the compound co-treated with 4-(5-benzo(1,3)dioxol-5-yl-4-pyridin-2-yl-1H-imidazol-2-yl)benzamide] results in increased expression of NEDD9 mRNA (PMID 27188386)
- [NOG protein co-treated with Phenylmercuric Acetate co-treated with the compound co-treated with 4-(5-benzo(1,3)dioxol-5-yl-4-pyridin-2-yl-1H-imidazol-2-yl)benzamide] results in increased expression of NEDD9 mRNA (PMID 27188386)
- [NOG protein co-treated with mercuric bromide co-treated with the compound co-treated with 4-(5-benzo(1,3)dioxol-5-yl-4-pyridin-2-yl-1H-imidazol-2-yl)benzamide] results in decreased expression of NEFH mRNA (PMID 27188386)
- [NOG protein co-treated with Phenylmercuric Acetate co-treated with the compound co-treated with 4-(5-benzo(1,3)dioxol-5-yl-4-pyridin-2-yl-1H-imidazol-2-yl)benzamide] results in decreased expression of NEFH mRNA (PMID 27188386)
- [NOG protein co-treated with Valproic Acid co-treated with the compound co-treated with 4-(5-benzo(1,3)dioxol-5-yl-4-pyridin-2-yl-1H-imidazol-2-yl)benzamide] results in increased expression of NEFH mRNA (PMID 27188386)
- [NOG protein co-treated with entinostat co-treated with the compound co-treated with 4-(5-benzo(1,3)dioxol-5-yl-4-pyridin-2-yl-1H-imidazol-2-yl)benzamide] results in increased expression of NEFL mRNA (PMID 27188386)
- [NOG protein co-treated with mercuric bromide co-treated with the compound co-treated with 4-(5-benzo(1,3)dioxol-5-yl-4-pyridin-2-yl-1H-imidazol-2-yl)benzamide] results in increased expression of NEFL mRNA (PMID 27188386)
- [NOG protein co-treated with Panobinostat co-treated with the compound co-treated with 4-(5-benzo(1,3)dioxol-5-yl-4-pyridin-2-yl-1H-imidazol-2-yl)benzamide] results in increased expression of NEFL mRNA (PMID 27188386)
- [NOG protein co-treated with Phenylmercuric Acetate co-treated with the compound co-treated with 4-(5-benzo(1,3)dioxol-5-yl-4-pyridin-2-yl-1H-imidazol-2-yl)benzamide] results in increased expression of NEFL mRNA (PMID 27188386)
- [NOG protein co-treated with trichostatin A co-treated with the compound co-treated with 4-(5-benzo(1,3)dioxol-5-yl-4-pyridin-2-yl-1H-imidazol-2-yl)benzamide] results in increased expression of NEFL mRNA (PMID 27188386)
- [NOG protein co-treated with Valproic Acid co-treated with the compound co-treated with 4-(5-benzo(1,3)dioxol-5-yl-4-pyridin-2-yl-1H-imidazol-2-yl)benzamide] results in increased expression of NEFL mRNA (PMID 27188386)
- [NOG protein co-treated with mercuric bromide co-treated with the compound co-treated with 4-(5-benzo(1,3)dioxol-5-yl-4-pyridin-2-yl-1H-imidazol-2-yl)benzamide] results in increased expression of NEFM mRNA (PMID 27188386)
- [NOG protein co-treated with Panobinostat co-treated with the compound co-treated with 4-(5-benzo(1,3)dioxol-5-yl-4-pyridin-2-yl-1H-imidazol-2-yl)benzamide] results in increased expression of NEFM mRNA (PMID 27188386)
- [NOG protein co-treated with p-Chloromercuribenzoic Acid co-treated with the compound co-treated with 4-(5-benzo(1,3)dioxol-5-yl-4-pyridin-2-yl-1H-imidazol-2-yl)benzamide] results in increased expression of NEFM mRNA (PMID 27188386)
- [NOG protein co-treated with Phenylmercuric Acetate co-treated with the compound co-treated with 4-(5-benzo(1,3)dioxol-5-yl-4-pyridin-2-yl-1H-imidazol-2-yl)benzamide] results in increased expression of NEFM mRNA (PMID 27188386)
- [NOG protein co-treated with Valproic Acid co-treated with the compound co-treated with 4-(5-benzo(1,3)dioxol-5-yl-4-pyridin-2-yl-1H-imidazol-2-yl)benzamide] results in increased expression of NEFM mRNA (PMID 27188386)
- [NOG protein co-treated with entinostat co-treated with the compound co-treated with 4-(5-benzo(1,3)dioxol-5-yl-4-pyridin-2-yl-1H-imidazol-2-yl)benzamide] results in increased expression of NEGR1 mRNA (PMID 27188386)
- [NOG protein co-treated with Phenylmercuric Acetate co-treated with the compound co-treated with 4-(5-benzo(1,3)dioxol-5-yl-4-pyridin-2-yl-1H-imidazol-2-yl)benzamide] results in decreased expression of NEGR1 mRNA (PMID 27188386)
- [NOG protein co-treated with Valproic Acid co-treated with the compound co-treated with 4-(5-benzo(1,3)dioxol-5-yl-4-pyridin-2-yl-1H-imidazol-2-yl)benzamide] results in increased expression of NEGR1 mRNA (PMID 27188386)
- [NOG protein co-treated with Vorinostat co-treated with the compound co-treated with 4-(5-benzo(1,3)dioxol-5-yl-4-pyridin-2-yl-1H-imidazol-2-yl)benzamide] results in decreased expression of NEIL1 mRNA (PMID 27188386)
- [NOG protein co-treated with mercuric bromide co-treated with the compound co-treated with 4-(5-benzo(1,3)dioxol-5-yl-4-pyridin-2-yl-1H-imidazol-2-yl)benzamide] results in decreased expression of NEIL2 mRNA (PMID 27188386)
- [NOG protein co-treated with Phenylmercuric Acetate co-treated with the compound co-treated with 4-(5-benzo(1,3)dioxol-5-yl-4-pyridin-2-yl-1H-imidazol-2-yl)benzamide] results in decreased expression of NEIL2 mRNA (PMID 27188386)
- [NOG protein co-treated with Phenylmercuric Acetate co-treated with the compound co-treated with 4-(5-benzo(1,3)dioxol-5-yl-4-pyridin-2-yl-1H-imidazol-2-yl)benzamide] results in decreased expression of NEK2 mRNA (PMID 27188386)
- [NOG protein co-treated with Phenylmercuric Acetate co-treated with the compound co-treated with 4-(5-benzo(1,3)dioxol-5-yl-4-pyridin-2-yl-1H-imidazol-2-yl)benzamide] results in increased expression of NEK6 mRNA (PMID 27188386)
- [NOG protein co-treated with Panobinostat co-treated with the compound co-treated with 4-(5-benzo(1,3)dioxol-5-yl-4-pyridin-2-yl-1H-imidazol-2-yl)benzamide] results in increased expression of NELL1 mRNA (PMID 27188386)
- [NOG protein co-treated with belinostat co-treated with the compound co-treated with 4-(5-benzo(1,3)dioxol-5-yl-4-pyridin-2-yl-1H-imidazol-2-yl)benzamide] results in decreased expression of NELL2 mRNA (PMID 27188386)
- [NOG protein co-treated with entinostat co-treated with the compound co-treated with 4-(5-benzo(1,3)dioxol-5-yl-4-pyridin-2-yl-1H-imidazol-2-yl)benzamide] results in decreased expression of NELL2 mRNA (PMID 27188386)
- [NOG protein co-treated with Panobinostat co-treated with the compound co-treated with 4-(5-benzo(1,3)dioxol-5-yl-4-pyridin-2-yl-1H-imidazol-2-yl)benzamide] results in decreased expression of NELL2 mRNA (PMID 27188386)
- [NOG protein co-treated with p-Chloromercuribenzoic Acid co-treated with the compound co-treated with 4-(5-benzo(1,3)dioxol-5-yl-4-pyridin-2-yl-1H-imidazol-2-yl)benzamide] results in decreased expression of NELL2 mRNA (PMID 27188386)
- [NOG protein co-treated with Phenylmercuric Acetate co-treated with the compound co-treated with 4-(5-benzo(1,3)dioxol-5-yl-4-pyridin-2-yl-1H-imidazol-2-yl)benzamide] results in decreased expression of NELL2 mRNA (PMID 27188386)

Compound: dorsomorphin (MeSH C516138)
